A comparison of the molecular pathways regulating flowering time in (A) arabidopsis, (B) rice and (C) temperate cereals
The molecular biology of seasonal flowering-responses in Arabidopsis and the cereals. Aaron Greenup, et al. Ann Bot. 2009 Jun;103(8):1165-1172. PMC2685306, F1

A comparison of the molecular pathways regulating flowering time in (A) arabidopsis, (B) rice and (C) temperate cereals. Vernalization and long days promote flowering in arabidopsis and temperate cereals wheat and barley (A, C), whereas short days promote flowering in rice (B). The role of FT in mediating the day-length response is conserved. The role of the CO protein might also be conserved. In rice a pathway involving OsMADS51 and Ehd1 promotes expression of Hd3a (FT-like) in short days, while Hd1 weakly activates Hd3a (dotted line). In long days Ghd7 represses Hd3a. In arabidopsis and the temperate cereals vernalization is required for the long-day flowering response, but this response has evolved independently in these plants. In arabidopsis, FLC represses FT to block the day-length response until FLC is itself repressed by vernalization. In temperate cereals, VRN2, which is distantly related to Ghd7, blocks expression of FT1 in long days. VRN1 is induced by vernalization to repress VRN2 and to allow long-day induction of FT1. PPD1 is required for long-day induction of FT1. Warm conditions also promote expression of FT in arabidopsis, while SVP represses FT at lower temperatures. FT-like genes might have similar roles in regulating thermo-sensitive flowering responses in cereals. SVP-like genes are induced by low-temperatures in barley, but it is not known whether these genes inhibit expression of FT1 at low temperatures in cereals.

Possible Homo sapiens genes, matched automatically to the figure's text: CCR1, EHD1
